Reaction catalysed:
- 3 S-adenosyl-L-methionine = nicotianamine + 3 S-methyl-5'-thioadenosine + 3 H(+)
Rhea reactions: 3 S-adenosyl-L-methionine = nicotianamine + 3 S-methyl-5'-thioadenosine + 3 H(+) (RHEA:16481)

Swiss-Prot proteins (19 in 5 organisms):
- Arabidopsis thaliana (Mouse-ear cress): NAS1 (Q9FF79), NAS2 (Q9FKT9), NAS3 (O80483), NAS4 (Q9C7X5)
- Hordeum vulgare (Barley): NAS1 (Q9ZQV9), NAS2 (Q9ZQV7), NAS3 (Q9ZQV8), NAS4 (Q9ZQV6), NAS6 (Q9ZQV3), NAS7 (Q9ZWH8), NAS8 (Q9XFB6), NAS9 (Q9XFB7)
- Oryza sativa subsp. indica (Rice): NAS1 (A2XFU4), NAS2 (A2XFU5), NAS3 (A2YQ58)
- Oryza sativa subsp. japonica (Rice): NAS1 (Q0DSH9), NAS2 (Q10MI9), NAS3 (Q0D3F2)
- Solanum lycopersicum (Tomato) (Lycopersicon esculentum): CHLN (Q9XGI7)

This is EC 2.5.1.43, nicotianamine synthase.
Class: Transferases (EC 2.-.-.-) > Transferring alkyl or aryl groups, other than methyl groups (EC 2.5.-.-) > Transferring alkyl or aryl groups, other than methyl groups (EC 2.5.1.-)
